Resistance-Nodulation-Cell Division (RND) multidrug efflux transporter MexF RND multidrug efflux transporter MexF (mexF, PA2494)

Organism: Pseudomonas aeruginosa PAO1
Location: Cytoplasmic Membrane
General function: transport, response to antibiotic, ion transport
Specific function: transporter activity, drug transmembrane transporter activity

Gene Ontology:
Component: membrane; integral component of membrane
Function: transporter activity; drug transmembrane transporter activity
Process: transport; response to antibiotic; ion transport